Pathway: lipoprotein biosynthesis (diacylglyceryl transfer)
Organism: Coxiella burnetii (strain CbuK_Q154) (Coxiella burnetii (strain Q154))

Class: Protein modification

Member: Phosphatidylglycerol--prolipoprotein diacylglyceryl transferase, gene lgt (CbuK_1775), UniProt B6J4N9, EC 2.5.1.145
  L-cysteinyl-[prolipoprotein] + a 1,2-diacyl-sn-glycero-3-phospho-(1'-sn-glycerol) = an S-1,2-diacyl-sn-glyceryl-L-cysteinyl-[prolipoprotein] + sn-glycerol 1-phosphate + H(+) [RHEA:56712]
  Location: Cell inner membrane; Multi-pass membrane protein
  Function: Catalyzes the transfer of the diacylglyceryl group from phosphatidylglycerol to the sulfhydryl group of the N-terminal cysteine of a prolipoprotein, the first step in the formation of mature lipoproteins.
  Evidence for the pathway: by sequence model
